7TM C
Organism: Homo sapiens
Source: HPMR, subclass

Members (20):
- CASR, GABBR1, GABBR2, GPR156, GPRC5A, GPRC5B, GPRC5C, GPRC5D, GPRC6A, GRM1, GRM2, GRM3, GRM4, GRM5, GRM6, GRM7, GRM8, TAS1R1, TAS1R2, TAS1R3